1-hexadecanoyl-2-(9Z-octadecenoyl)-sn-glycero-3-phosphocholine + 1,2-di-(9Z-octadecenoyl)-sn-glycero-3-phosphoethanolamine = N,1,2-tri-(9Z-octadecenoyl)-sn-glycero-3-phosphoethanolamine + 1-hexadecanoyl-sn-glycero-3-phosphocholine + H(+)
Rhea reaction RHEA:56504

Left side:
- 1-hexadecanoyl-2-(9Z-octadecenoyl)-sn-glycero-3-phosphocholine: CHEBI:73001; formula C42H82NO8P, charge 0; SMILES CCCCCCCC/C=C\CCCCCCCC(=O)O[C@H](COC(=O)CCCCCCCCCCCCCCC)COP(=O)([O-])OCC[N+](C)(C)C
- 1,2-di-(9Z-octadecenoyl)-sn-glycero-3-phosphoethanolamine [1,2-dioleoyl-sn-glycero-3-phosphoethanolamine zwitterion]: CHEBI:74986; formula C41H78NO8P, charge 0; SMILES CCCCCCCC/C=C\CCCCCCCC(=O)OC[C@H](COP(=O)([O-])OCC[NH3+])OC(=O)CCCCCCC/C=C\CCCCCCCC
Right side:
- N,1,2-tri-(9Z-octadecenoyl)-sn-glycero-3-phosphoethanolamine [N,1,2-trioleoyl-sn-glycero-3-phosphoethanolamine(1−)]: CHEBI:85291; formula C59H109NO9P, charge -1; SMILES CCCCCCCC/C=C\CCCCCCCC(=O)NCCOP(=O)([O-])OC[C@@H](COC(=O)CCCCCCC/C=C\CCCCCCCC)OC(=O)CCCCCCC/C=C\CCCCCCCC
- 1-hexadecanoyl-sn-glycero-3-phosphocholine: CHEBI:72998; formula C24H50NO7P, charge 0; SMILES CCCCCCCCCCCCCCCC(=O)OC[C@@H](O)COP(=O)([O-])OCC[N+](C)(C)C
- H(+) [hydron]: CHEBI:15378; formula H, charge 1; SMILES [H+]
Reaction SMILES (left to right): CCCCCCCC/C=C\CCCCCCCC(=O)O[C@H](COC(=O)CCCCCCCCCCCCCCC)COP(=O)([O-])OCC[N+](C)(C)C.CCCCCCCC/C=C\CCCCCCCC(=O)OC[C@H](COP(=O)([O-])OCC[NH3+])OC(=O)CCCCCCC/C=C\CCCCCCCC>>CCCCCCCC/C=C\CCCCCCCC(=O)NCCOP(=O)([O-])OC[C@@H](COC(=O)CCCCCCC/C=C\CCCCCCCC)OC(=O)CCCCCCC/C=C\CCCCCCCC.CCCCCCCCCCCCCCCC(=O)OC[C@@H](O)COP(=O)([O-])OCC[N+](C)(C)C.[H+]
Status: approved, chemically balanced.
Specific form of: a 1,2-diacyl-sn-glycero-3-phosphoethanolamine + a 1,2-diacyl-sn-glycero-3-phosphocholine = an N-acyl-1,2-diacyl-sn-glycero-3-phosphoethanolamine + a 1-acyl-sn-glycero-3-phosphocholine + H(+) (RHEA:45192)

Enzymes curated in Swiss-Prot (3 proteins, 3 organisms):
- Rattus norvegicus (Rat): Plaat5, Phospholipase A and acyltransferase 5 (Q4KLN5; physiological direction left-to-right; experimental; PMID:17158102)
- Homo sapiens (Human): PLAAT5, Phospholipase A and acyltransferase 5 (Q96KN8; physiological direction left-to-right; by similarity)
- Mus musculus (Mouse): Plaat5, Phospholipase A and acyltransferase 5 (Q9CPX5; physiological direction left-to-right; by similarity)

Literature: PMID:17158102
